# MIEN1 (migration and invasion enhancer 1)

Organism: Homo sapiens
Source: PhosphoSitePlus regulatory sites

Modified sites with a known effect (2):
- Y39 phosphorylation: PCGFEATyLELASAV | domain Rdx | process: carcinogenesis, induced; cell motility, induced | PMID 26272794
- Y50 phosphorylation: ASAVKEQyPGIEIES | domain Rdx | process: carcinogenesis, induced; cell motility, induced | PMID 26272794

Protein type: Apoptosis; Motility/polarity/chemotaxis
UniProt: Q9BRT3
